Kim2021 - Development of a Genome-Scale Metabolic Model and Phenome Analysis of the Probiotic Escherichia coli Strain Nissle 1917 (BioModels BIOMD0000001062): Purine metabolism
Organism: Escherichia coli
93 reactions and 69 genes.
The model assigns no subsystems; reactions are grouped by the KEGG pathway of their KEGG reaction, so a group may be only a fragment of its pathway.

1. Nucleoside diphosphatase  GDP, EC 3.6.1.6, 3.6.1.5, 3.6.1.42
   GDP + H2O → GMP + H+ + Phosphate  (cytosol)
   Genes: nudJ [ECOLIN_RS06630] or yibQ [ECOLIN_RS20625]

2. 5'-nucleotidase (GMP), EC 3.1.3.5
   GMP + H2O → Guanosine + Phosphate  (cytosol)
   Genes: umpG [ECOLIN_RS15345] or yrfG [ECOLIN_RS19410] or yfdR [ECOLIN_RS10640] or umpH [ECOLIN_RS03605]

3. Purine-nucleoside phosphorylase (Guanosine), EC 2.4.2.15, 2.4.2.1
   Guanosine + Phosphate ⇌ Guanine + Alpha-D-Ribose 1-phosphate  (cytosol)
   Genes: xapA [ECOLIN_RS13830] or deoD [ECOLIN_RS25165]

4. Guanine deaminase, EC 3.5.4.3
   Guanine + H2O + H+ → Ammonium + Xanthine  (cytosol)
   Genes: guaD [ECOLIN_RS16065]

5. Xanthine phosphoribosyltransferase, EC 2.4.2.8, 2.4.2.22
   5-Phospho-alpha-D-ribose 1-diphosphate + Xanthine → Diphosphate + Xanthosine 5'-phosphate  (cytosol)
   Genes: gpt [ECOLIN_RS01805]

6. 5'-nucleotidase (XMP), EC 3.1.3.5
   H2O + Xanthosine 5'-phosphate → Phosphate + Xanthosine  (cytosol)
   Genes: umpG [ECOLIN_RS15345]

7. Purine-nucleoside phosphorylase (Xanthosine), EC 2.4.2.1, 2.4.2.-
   Xanthosine + Phosphate ⇌ Alpha-D-Ribose 1-phosphate + Xanthine  (cytosol)
   Genes: xapA [ECOLIN_RS13830]

8. Purine-nucleoside phosphorylase (Adenosine), EC 2.4.2.1
   Adenosine + Phosphate ⇌ Adenine + Alpha-D-Ribose 1-phosphate  (cytosol)
   Genes: deoD [ECOLIN_RS25165]

9. Purine-nucleoside phosphorylase (Deoxyadenosine), EC 2.4.2.1
   Deoxyadenosine + Phosphate ⇌ 2-Deoxy-D-ribose 1-phosphate + Adenine  (cytosol)
   Genes: deoD [ECOLIN_RS25165]

10. Purine-nucleoside phosphorylase (Deoxyinosine), EC 2.4.2.1, 2.4.2.4
   Deoxyinosine + Phosphate ⇌ 2-Deoxy-D-ribose 1-phosphate + Hypoxanthine  (cytosol)
   Genes: deoD [ECOLIN_RS25165] or xapA [ECOLIN_RS13830]

11. Purine-nucleoside phosphorylase (Deoxyguanosine), EC 2.4.2.1, 2.4.2.4
   Deoxyguanosine + Phosphate ⇌ 2-Deoxy-D-ribose 1-phosphate + Guanine  (cytosol)
   Genes: xapA [ECOLIN_RS13830] or deoD [ECOLIN_RS25165]

12. Guanine phosphoribosyltransferase, EC 2.4.2.8, 2.4.2.7, 2.4.2.22
   Guanine + 5-Phospho-alpha-D-ribose 1-diphosphate → GMP + Diphosphate  (cytosol)
   Genes: hpt [ECOLIN_RS00695] or gpt [ECOLIN_RS01805]

13. GMP reductase, EC 1.7.1.7
   GMP + 2 H+ + NADPH → IMP + NADP+ + Ammonium  (cytosol)
   Genes: guaC [ECOLIN_RS00560]

14. IMP cyclohydrolase, EC 2.1.2.3, 3.5.4.10
   H2O + IMP ⇌ 5-Formamido-1-(5-phospho-D-ribosyl)imidazole-4-carboxamide  (cytosol)
   Genes: purH [ECOLIN_RS23100]

15. Phosphoribosylaminoimidazolecarboxamide formyltransferase, EC 2.1.2.3
   10-Formyltetrahydrofolate + 5-Amino-1-(5-Phospho-D-ribosyl)imidazole-4-carboxamide ⇌ 5-Formamido-1-(5-phospho-D-ribosyl)imidazole-4-carboxamide + 5,6,7,8-Tetrahydrofolate  (cytosol)
   Genes: purH [ECOLIN_RS23100]

16. Phosphoribosylglycinamide formyltransferase, EC 2.1.2.2
   N1-(5-Phospho-D-ribosyl)glycinamide + 10-Formyltetrahydrofolate ⇌ N2-Formyl-N1-(5-phospho-D-ribosyl)glycinamide + H+ + 5,6,7,8-Tetrahydrofolate  (cytosol)
   Genes: purN [ECOLIN_RS14195]

17. IMP dehydrogenase, EC 1.1.1.205
   H2O + IMP + NAD+ → H+ + NADH + Xanthosine 5'-phosphate  (cytosol)
   Genes: guaB [ECOLIN_RS14240]

18. GMP synthase, EC 6.3.5.2
   ATP + L-Glutamine + H2O + Xanthosine 5'-phosphate → AMP + L-Glutamate + GMP + 2 H+ + Diphosphate  (cytosol)
   Genes: guaA [ECOLIN_RS14235]

19. Guanylate kinase (GMP:ATP), EC 2.7.4.8
   ATP + GMP ⇌ ADP + GDP  (cytosol)
   Genes: gmk [ECOLIN_RS20780]

20. GMP synthase, EC 6.3.5.2
   ATP + Ammonium + Xanthosine 5'-phosphate → AMP + GMP + 2 H+ + Diphosphate  (cytosol)
   Genes: guaA [ECOLIN_RS14235]

21. Adenylosuccinate synthase, EC 6.3.4.4
   L-Aspartate + GTP + IMP → N6-(1,2-Dicarboxyethyl)-AMP + GDP + 2 H+ + Phosphate  (cytosol)
   Genes: purA [ECOLIN_RS24255]

22. Adenylsuccinate lyase, EC 4.3.2.2
   N6-(1,2-Dicarboxyethyl)-AMP ⇌ AMP + Fumarate  (cytosol)
   Genes: purB [ECOLIN_RS06615]

23. Adenylosuccinate lyase, EC 4.3.2.2
   (S)-2-[5-Amino-1-(5-phospho-D-ribosyl)imidazole-4-carboxamido]succinate ⇌ 5-Amino-1-(5-Phospho-D-ribosyl)imidazole-4-carboxamide + Fumarate  (cytosol)
   Genes: purB [ECOLIN_RS06615]

24. 5'-nucleotidase (IMP), EC 3.1.3.5, 3.1.3.99
   H2O + IMP → Inosine + Phosphate  (cytosol)
   Genes: umpG [ECOLIN_RS15345] or yrfG [ECOLIN_RS19410]

25. Purine-nucleoside phosphorylase (Inosine), EC 2.4.2.15, 2.4.2.1
   Inosine + Phosphate ⇌ Hypoxanthine + Alpha-D-Ribose 1-phosphate  (cytosol)
   Genes: xapA [ECOLIN_RS13830] or deoD [ECOLIN_RS25165] or ECOLIN_RS02375

26. Hypoxanthine phosphoribosyltransferase (Hypoxanthine), EC 2.4.2.8
   Hypoxanthine + 5-Phospho-alpha-D-ribose 1-diphosphate → IMP + Diphosphate  (cytosol)
   Genes: gpt [ECOLIN_RS01805] or hpt [ECOLIN_RS00695]

27. Hypoxanthine dehydrogenase, EC 1.17.1.4
   H2O + Hypoxanthine + NAD+ → H+ + NADH + Xanthine  (cytosol)
   Genes: xdhA [ECOLIN_RS15980] and xdhB [ECOLIN_RS15985] and xdhC [ECOLIN_RS15990]

28. Xanthine dehydrogenase, EC 1.17.1.4
   H2O + NAD+ + Xanthine → Urate + H+ + NADH  (cytosol)
   Genes: xdhA [ECOLIN_RS15980] and xdhB [ECOLIN_RS15985] and xdhC [ECOLIN_RS15990]

29. Insosine kinase, EC 2.7.1.73
   ATP + Inosine → ADP + H+ + IMP  (cytosol)
   Genes: gsk [ECOLIN_RS02830]

30. Inosine hydrolase, EC 3.2.2.8, 3.2.2.2, 3.2.2.1
   H2O + Inosine → Hypoxanthine + D-Ribose  (cytosol)
   Genes: rihC [ECOLIN_RS00150]

31. Adenine phosphoribosyltransferase, EC 2.4.2.8, 2.4.2.7
   Adenine + 5-Phospho-alpha-D-ribose 1-diphosphate → AMP + Diphosphate  (cytosol)
   Genes: apt [ECOLIN_RS02790]

32. Adenine deaminase, EC 3.5.4.2
   Adenine + H2O + H+ → Hypoxanthine + Ammonium  (cytosol)
   Genes: adeD [ECOLIN_RS21140]

33. Xanthosine hydrolase, EC 3.2.2.1
   H2O + Xanthosine → D-Ribose + Xanthine  (cytosol)
   Genes: rihC [ECOLIN_RS00150]

34. Guanosine kinase, EC 2.7.1.73
   ATP + Guanosine → ADP + GMP + H+  (cytosol)
   Genes: gsk [ECOLIN_RS02830]

35. Pyruvate kinase, EC 2.7.1.40
   ADP + H+ + Phosphoenolpyruvate → ATP + Pyruvate  (cytosol)
   Genes: pykA [ECOLIN_RS10330] or pykF [ECOLIN_RS09375]

36. Nucleoside triphosphate pyrophosphorylase (gtp), EC 3.6.1.8, 3.6.1.-, 3.6.1.9
   GTP + H2O → GMP + H+ + Diphosphate  (cytosol)
   Genes: mutT [ECOLIN_RS00525] or mazG [ECOLIN_RS15510]

37. Phosphoribosylaminoimidazole carboxylase (mutase rxn), EC 5.4.99.18
   5-amino-1-(5-phospho-D-ribosyl)imidazole-4-carboxylate ⇌ 5-phosphoribosyl-5-carboxyaminoimidazole  (cytosol)
   Genes: purE [ECOLIN_RS03030]

38. Ribonucleoside-diphosphate reductase (ADP), EC 1.17.4.1
   Reduced thioredoxin + ADP → Oxidized thioredoxin + DADP + H2O  (cytosol)
   Genes: (trxC [ECOLIN_RS14615] and nrdA [ECOLIN_RS13035] and nrdB [ECOLIN_RS13040]) or (trxA [ECOLIN_RS21705] and nrdA [ECOLIN_RS13035] and nrdB [ECOLIN_RS13040])

39. Nucleoside-diphosphate kinase (ATP:dADP), EC 2.7.4.6
   DADP + ATP ⇌ DATP + ADP  (cytosol)
   Genes: adk [ECOLIN_RS02815] or ndk [ECOLIN_RS14305]

40. Deoxyadenylate kinase, EC 2.7.4.11, 2.7.4.13, 2.7.4.3
   ATP + DAMP ⇌ ADP + DADP  (cytosol)
   Genes: adk [ECOLIN_RS02815]

41. Deoxyadenylate kinase, EC 2.7.4.11, 2.7.4.13, 2.7.4.3
   DAMP + ATP ⇌ DADP + ADP  (cytosol)
   Genes: adk [ECOLIN_RS02815]

42. Deoxyadenylate kinase, EC 2.7.4.11, 2.7.4.13, 2.7.4.3
   ATP + DAMP ⇌ ADP + DADP  (cytosol)
   Genes: adk [ECOLIN_RS02815]

43. 5'-nucleotidase (dAMP), EC 3.1.3.5, 3.1.3.89
   DAMP + H2O → Deoxyadenosine + Phosphate  (cytosol)
   Genes: umpG [ECOLIN_RS15345] or yfbR [ECOLIN_RS13300] or yfdR [ECOLIN_RS10640]

44. Deoxyadenosine deaminase, EC 3.5.4.4
   Deoxyadenosine + H2O + H+ → Deoxyinosine + Ammonium  (cytosol)
   Genes: add [ECOLIN_RS09055]

45. 5'-nucleotidase (AMP), EC 3.1.3.5
   AMP + H2O → Adenosine + Phosphate  (cytosol)
   Genes: umpG [ECOLIN_RS15345] or yfdR [ECOLIN_RS10640] or yrfG [ECOLIN_RS19410] or umpH [ECOLIN_RS03605]

46. Adenosine hydrolase, EC 3.2.2.8, 3.2.2.7, 3.2.2.1
   Adenosine + H2O → Adenine + D-Ribose  (cytosol)
   Genes: rihC [ECOLIN_RS00150]

47. Adenosine deaminase, EC 3.5.4.4
   Adenosine + H2O + H+ → Inosine + Ammonium  (cytosol)
   Genes: add [ECOLIN_RS09055]

48. Adenosine kinase, EC 2.7.1.74, 2.7.1.20
   Adenosine + ATP → ADP + AMP + H+  (cytosol)
   Genes: adk [ECOLIN_RS02815]

49. GTP diphosphokinase, EC 2.7.6.5
   ATP + GTP → Guanosine 3'-diphosphate 5'-triphosphate + AMP + H+  (cytosol)
   Genes: relA [ECOLIN_RS15515]

50. Guanosine-5'-triphosphate,3'-diphosphate diphosphatase, EC 3.6.1.40, 3.6.1.11
   Guanosine 3'-diphosphate 5'-triphosphate + H2O → H+ + Phosphate + Guanosine 3',5'-bis(diphosphate)  (cytosol)
   Genes: gpp [ECOLIN_RS21695]

51. Guanosine-3',5'-bis(diphosphate) 3'-diphosphatase, EC 3.1.7.2
   Guanosine 3',5'-bis(diphosphate) + H2O → GDP + Diphosphate  (cytosol)
   Genes: spoT [ECOLIN_RS20790]

52. Adenylate kinase, EC 2.7.4.3
   AMP + ATP ⇌ 2 ADP  (cytosol)
   Genes: adk [ECOLIN_RS02815]

53. Nucleoside-diphosphate kinase (ATP:GDP), EC 2.7.4.6
   ATP + GDP ⇌ ADP + GTP  (cytosol)
   Genes: adk [ECOLIN_RS02815] or ndk [ECOLIN_RS14305]

54. Ureidoglycolate hydrolase, EC 3.5.3.19, 3.5.1.116
   (-)-Ureidoglycolate + H2O + 2 H+ → CO2 + Glyoxylate + 2 Ammonium  (cytosol)
   Genes: allA [ECOLIN_RS02945]

55. Nucleoside triphosphate pyrophosphorylase (atp), EC 3.6.1.8, 3.6.1.9
   ATP + H2O → AMP + H+ + Diphosphate  (cytosol)
   Genes: mazG [ECOLIN_RS15510] or ycaO [ECOLIN_RS04795]

56. Glutamine phosphoribosyldiphosphate amidotransferase, EC 2.4.2.14
   L-Glutamine + H2O + 5-Phospho-alpha-D-ribose 1-diphosphate → 5-Phospho-beta-D-ribosylamine + L-Glutamate + Diphosphate  (cytosol)
   Genes: purF [ECOLIN_RS13405]

57. Phosphoribosylglycinamide synthase, EC 6.3.4.13
   ATP + Glycine + 5-Phospho-beta-D-ribosylamine ⇌ ADP + N1-(5-Phospho-D-ribosyl)glycinamide + H+ + Phosphate  (cytosol)
   Genes: purD [ECOLIN_RS23095]

58. Ureidoglycolate dehydrogenase, EC 1.1.1.154, 1.1.1.350
   NAD+ + (-)-Ureidoglycolate → Oxalureate + H+ + NADH  (cytosol)
   Genes: allD [ECOLIN_RS03000]

59. Oxamate transcarbamoylase, EC 2.1.3.5
   Oxalureate + Phosphate → Oxamate + Carbamoyl phosphate  (cytosol)

60. Carbamate kinase, EC 2.7.2.2
   ATP + CO2 + Ammonium ⇌ ADP + Carbamoyl phosphate + 2 H+  (cytosol)
   Genes: ybcF [ECOLIN_RS03020]

61. Ap4A hydrolase, EC 3.6.1.41
   P1,P4-Bis(5'-adenosyl) tetraphosphate + H2O → 2 ADP + 2 H+  (cytosol)
   Genes: apaH [ECOLIN_RS00275]

62. Adenylate cyclase, EC 4.6.1.1
   ATP → CAMP + Diphosphate  (cytosol)
   Genes: cyaA [ECOLIN_RS21840]

63. 3',5'-cyclic-nucleotide phosphodiesterase, EC 3.1.4.53, 3.1.4.17
   CAMP + H2O → AMP + H+  (cytosol)
   Genes: cpdA [ECOLIN_RS17500]

64. Nucleoside-triphosphatase (GTP), EC 3.6.1.5, 3.6.5.5, 3.6.1.15, 3.6.5.3, 3.6.5.1, 3.6.5.2, 3.6.5.6, 3.6.5.4
   GTP + H2O → GDP + H+ + Phosphate  (cytosol)
   Genes: rsgA [ECOLIN_RS24175] or yjiA [ECOLIN_RS24980] or hypB [ECOLIN_RS15240] or yeiR [ECOLIN_RS12710] or selB [ECOLIN_RS20510] or hflX [ECOLIN_RS24235]

65. Adenylyl-sulfate kinase, EC 2.7.1.25
   Adenosine 5'-phosphosulfate + ATP → ADP + H+ + 3'-Phosphoadenylyl sulfate  (cytosol)
   Genes: cysC [ECOLIN_RS15375]

66. Nucleoside-triphosphatase (GTP) (periplasm), EC 3.6.1.5, 3.6.5.5, 3.6.1.15, 3.6.5.3, 3.6.5.1, 3.6.5.2, 3.6.5.6, 3.6.5.4
   GTP + H2O → GDP + H+ + Phosphate  (periplasm)
   Genes: appA [ECOLIN_RS05155]

67. 5'-nucleotidase (dGMP), EC 3.1.3.5, 3.1.3.89
   DGMP + H2O → Deoxyguanosine + Phosphate  (periplasm)
   Genes: aphA [ECOLIN_RS23470] or ushA [ECOLIN_RS02845]

68. Phosphoribosylaminoimidazolesuccinocarboxamide synthase, EC 6.3.2.6
   5-amino-1-(5-phospho-D-ribosyl)imidazole-4-carboxylate + L-Aspartate + ATP → (S)-2-[5-Amino-1-(5-phospho-D-ribosyl)imidazole-4-carboxamido]succinate + ADP + H+ + Phosphate  (cytosol)
   Genes: purC [ECOLIN_RS14130]

69. Phosphoribosylaminoimidazolesuccinocarboxamide synthase, EC 6.3.2.6
   5-amino-1-(5-phospho-D-ribosyl)imidazole-4-carboxylate + L-Aspartate + ATP ⇌ (S)-2-[5-Amino-1-(5-phospho-D-ribosyl)imidazole-4-carboxamido]succinate + ADP + H+ + Phosphate  (cytosol)
   Genes: purC [ECOLIN_RS14130]

70. Guanylate cyclase, EC 4.6.1.2, 4.6.1.1
   GTP → 3',5'-Cyclic GMP + Diphosphate  (cytosol)

71. 2',3'-cyclic-nucleotide phosphodiesterase (GMP) (periplasm), EC 3.1.4.16
   2',3'-Cyclic GMP + H2O → Guanosine 3 phosphate + H+  (periplasm)
   Genes: cpdB [ECOLIN_RS24475]

72. 3'-nucleotidase (GMP) (periplasm), EC 3.1.3.6
   Guanosine 3 phosphate + H2O → Guanosine + Phosphate  (periplasm)
   Genes: cpdB [ECOLIN_RS24475] or phoA [ECOLIN_RS02330]

73. 5'-nucleotidase (XMP), EC 3.1.3.5
   Xanthosine 5'-phosphate + H2O → Phosphate + Xanthosine  (periplasm)
   Genes: aphA [ECOLIN_RS23470] or ushA [ECOLIN_RS02845]

74. 5'-nucleotidase (dAMP), EC 3.1.3.5, 3.1.3.89
   DAMP + H2O → Deoxyadenosine + Phosphate  (periplasm)
   Genes: ushA [ECOLIN_RS02845] or aphA [ECOLIN_RS23470]

75. 5'-nucleotidase (AMP), EC 3.1.3.5
   AMP + H2O → Adenosine + Phosphate  (periplasm)
   Genes: ushA [ECOLIN_RS02845] or aphA [ECOLIN_RS23470] or phoA [ECOLIN_RS02330]

76. 5'-nucleotidase (GMP), EC 3.1.3.5
   GMP + H2O → Guanosine + Phosphate  (periplasm)
   Genes: ushA [ECOLIN_RS02845] or aphA [ECOLIN_RS23470] or phoA [ECOLIN_RS02330]

77. Nucleoside triphosphate pyrophosphorylase (itp), EC 3.6.1.8, 3.6.1.-, 3.6.1.9
   H2O + ITP → H+ + IMP + Diphosphate  (cytosol)
   Genes: rdgB [ECOLIN_RS16430]

78. Nucleoside triphosphate pyrophosphorylase (ditp), EC 3.6.1.66, 3.6.1.-
   DITP(4-) + H2O → DIMP C10H12N4O7P + H+ + Diphosphate  (cytosol)
   Genes: rdgB [ECOLIN_RS16430]

79. Nucleoside triphosphate pyrophosphorylase (xtp), EC 3.6.1.66, 3.6.1.-
   H2O + XTP → H+ + Diphosphate + Xanthosine 5'-phosphate  (cytosol)
   Genes: rdgB [ECOLIN_RS16430]

80. 2',3'-cyclic-nucleotide phosphodiesterase (AMP) (periplasm), EC 3.1.4.16
   2',3'-Cyclic AMP + H2O → 3 AMP + H+  (periplasm)
   Genes: cpdB [ECOLIN_RS24475]

81. 3'-nucleotidase (AMP) (periplasm), EC 3.1.3.6
   3 AMP + H2O → Adenosine + Phosphate  (periplasm)
   Genes: cpdB [ECOLIN_RS24475] or phoA [ECOLIN_RS02330]

82. ATP maintenance requirement, EC 3.6.1.5, 3.6.3.34, 3.6.3.20, 3.6.3.53, 3.6.3.8, 3.6.3.32, 3.6.4.12, 3.6.3.48, 3.6.3.40, 3.6.3.9, 3.6.3.23, 3.6.3.22, 3.6.3.54, 3.6.3.1, 3.6.1.8, 3.6.3.29, 3.6.3.17, 3.6.3.50, 3.6.3.39, 3.6.3.19, 3.6.3.4, 3.6.3.35, 3.6.3.16, 3.6.4.4, 3.6.3.37, 3.6.4.8, 3.6.3.31, 3.6.3.6, 3.6.4.5, 3.6.3.52, 3.6.3.2, 3.6.3.14, 3.6.3.51, 3.6.3.25, 3.6.3.38, 3.6.3.33, 3.6.3.43, 3.6.4.10, 3.6.4.13, 3.6.3.3, 3.6.3.10, 3.6.3.24, 3.6.3.44, 3.6.3.15, 3.6.3.5, 3.6.1.3, 3.6.1.15, 3.6.4.2, 3.6.4.3, 3.6.3.42, 3.6.3.11, 3.6.3.28, 3.6.3.30, 3.6.4.1, 3.6.4.11, 3.6.3.47, 3.6.4.6, 3.6.3.36, 3.6.3.21, 3.6.3.12, 3.6.3.18, 3.6.3.26, 3.6.3.27, 3.6.3.7, 3.6.4.9, 3.6.4.7, 3.6.3.46, 3.6.3.41, 3.6.3.49
   ATP + H2O → ADP + H+ + Phosphate  (cytosol)

83. Ribonucleoside-diphosphate reductase (GDP), EC 1.17.4.1
   GDP + Reduced thioredoxin → DGDP + H2O + Oxidized thioredoxin  (cytosol)
   Genes: (trxA [ECOLIN_RS21705] and nrdA [ECOLIN_RS13035] and nrdB [ECOLIN_RS13040]) or (trxC [ECOLIN_RS14615] and nrdA [ECOLIN_RS13035] and nrdB [ECOLIN_RS13040])

84. Nucleoside-diphosphate kinase (ATP:dGDP), EC 2.7.4.6
   ATP + DGDP ⇌ ADP + DGTP  (cytosol)
   Genes: adk [ECOLIN_RS02815] or ndk [ECOLIN_RS14305]

85. Nucleoside triphosphate pyrophosphorylase (dgtp), EC 3.6.1.-, 3.6.1.19, 3.6.1.9
   DGTP + H2O → DGMP + H+ + Diphosphate  (cytosol)
   Genes: mutT [ECOLIN_RS00525] or mazG [ECOLIN_RS15510]

86. Deoxyguanylate kinase (dGMP:ATP), EC 2.7.4.13, 2.7.4.12, 2.7.4.8
   ATP + DGMP ⇌ ADP + DGDP  (cytosol)
   Genes: gmk [ECOLIN_RS20780]

87. 5'-nucleotidase (dGMP), EC 3.1.3.5, 3.1.3.89
   DGMP + H2O → Deoxyguanosine + Phosphate  (cytosol)
   Genes: umpG [ECOLIN_RS15345] or yfbR [ECOLIN_RS13300] or yrfG [ECOLIN_RS19410] or yfdR [ECOLIN_RS10640]

88. Nucleoside triphosphate tripolyhydrolase, EC 3.1.5.1
   DGTP + H2O → Deoxyguanosine + Inorganic triphosphate  (cytosol)
   Genes: dgt [ECOLIN_RS00890]

89. 5'-nucleotidase (IMP), EC 3.1.3.5, 3.1.3.99
   IMP + H2O → Inosine + Phosphate  (periplasm)
   Genes: ushA [ECOLIN_RS02845] or aphA [ECOLIN_RS23470]

90. Nucleoside-triphosphatase (ATP), EC 3.6.1.5, 3.6.3.34, 3.6.3.20, 3.6.3.53, 3.6.3.8, 3.6.3.32, 3.6.4.12, 3.6.3.48, 3.6.3.40, 3.6.3.9, 3.6.3.23, 3.6.3.22, 3.6.3.54, 3.6.3.1, 3.6.1.8, 3.6.3.29, 3.6.3.17, 3.6.3.50, 3.6.3.39, 3.6.3.19, 3.6.3.4, 3.6.3.35, 3.6.3.16, 3.6.4.4, 3.6.3.37, 3.6.4.8, 3.6.3.31, 3.6.3.6, 3.6.4.5, 3.6.3.52, 3.6.3.2, 3.6.3.14, 3.6.3.51, 3.6.3.25, 3.6.3.38, 3.6.3.33, 3.6.3.43, 3.6.4.10, 3.6.4.13, 3.6.3.3, 3.6.3.10, 3.6.3.24, 3.6.3.44, 3.6.3.15, 3.6.3.5, 3.6.1.3, 3.6.1.15, 3.6.4.2, 3.6.4.3, 3.6.3.42, 3.6.3.11, 3.6.3.28, 3.6.3.30, 3.6.4.1, 3.6.4.11, 3.6.3.47, 3.6.4.6, 3.6.3.36, 3.6.3.21, 3.6.3.12, 3.6.3.18, 3.6.3.26, 3.6.3.27, 3.6.3.7, 3.6.4.9, 3.6.4.7, 3.6.3.46, 3.6.3.41, 3.6.3.49
   ATP + H2O → ADP + H+ + Phosphate  (cytosol)
   Genes: hscC [ECOLIN_RS09820] or rsgA [ECOLIN_RS24175]

91. Nucleoside-triphosphatase (ITP), EC 3.6.1.5
   H2O + ITP → H+ + IDP + Phosphate  (cytosol)
   Genes: rsgA [ECOLIN_RS24175] or yjjX [ECOLIN_RS25220]

92. Pyruvate kinase(3), EC 2.7.1.40
   GDP + H+ + Phosphoenolpyruvate → GTP + Pyruvate  (cytosol)
   Genes: pykA [ECOLIN_RS10330]

93. Phosphoribosylaminoimidazolesuccinocarboxamide synthase, EC 6.3.2.6
   5-amino-1-(5-phospho-D-ribosyl)imidazole-4-carboxylate + L-Aspartate + ATP → (S)-2-[5-Amino-1-(5-phospho-D-ribosyl)imidazole-4-carboxamido]succinate + ADP + H+ + Phosphate  (cytosol)
   Genes: purC [ECOLIN_RS14130]

Genes: gpt, hpt, adk, ndk, nudJ, yibQ, pykA, pykF, purH, guaB, mutT, mazG, dgt, purE, deoD, xapA, purB, ECOLIN_RS02375, trxC, nrdA, nrdB, trxA, gsk, umpG, yfbR, yfdR, yrfG, umpH, rihC, apt, relA, add, adeD, purA, guaD, gmk, guaA, allA, ycaO, purF, guaC, purN, allD, ybcF, purD, apaH, cyaA, rsgA, yjiA, hypB, yeiR, selB, hflX, cysC, appA, aphA, ushA, purC, spoT, cpdB, phoA, rdgB, gpp, xdhA, xdhB, xdhC, cpdA, hscC, yjjX